Relations of Homo sapiens STC1 in Comparative Toxicogenomics Database, through Pathway Commons
Pathway Commons computed the links between genes from records about chemicals. Many just mean that two genes share a chemical or a treatment in the cited papers.

STC1 catalyses a step that precedes the step catalysed by IL1B [PMID 25370841].
STC1 changes the state of ATP5PF [PMID 15949477, 25370841]; BCL2 [PMID 17136320, 25370841]; BID [PMID 19464277, 23660334, 25370841]; CASP1 [PMID 18403674, 18604214, 23263486]; CASP3 [PMID 19464277, 23660334, 25370841, 26884717]; CCL2 [PMID 19158351, 23263486]; IL1B [PMID 18403674, 18604214, 21051542, 23263486, 36850003]; IL1RN [PMID 23263486, 36850003]; IL2 [PMID 22429591, 25370841]; IL6 [PMID 23263486, 36850003]; MMP2 [PMID 11929863, 17561096, 25370841]; PARP1 [PMID 23263486, 24100277, 25370841, 31152818]; PRNP [PMID 19697239, 25370841]; PTK2 [PMID 16124896, 17888894, 19464277, 22440610, 22710416, 23660334 and 2 more]; PYCARD [PMID 23263486, 29960001]; TGFB1 [PMID 23263486, 27542954]; TP53 [PMID 17136320, 22886373, 25370841].
STC1 controls consumption of ethanol [PMID 25370841].
STC1 controls production of 7,9-dihydro-1H-purine-2,6,8(3H)-trione [PMID 23263486]; reactive oxygen species [PMID 25370841].
STC1 has its expression controlled by NAT10 [PMID 35877022]; NOG [PMID 27188386]; TGFB1 [PMID 30165855].
STC1 is affected by 17beta-estradiol [PMID 17404688, 18191855, 20660070, 28711546, 30165855, 31614463]; 2,2',4,4'-Tetrabromodiphenyl ether [PMID 31675489]; 2,2',5,5'-tetrachlorobiphenyl [PMID 36804509]; 2,4-dibromophenyl 2,4,6-tribromophenyl ether [PMID 31675489]; 2-palmitoylglycerol [PMID 37199045]; 3,3',5,5'-tetrabromobisphenol A [PMID 31675489]; 4,4'-sulfonyldiphenol [PMID 27685785, 31601247]; 8-Br-cAMP [PMID 20147733]; Arsenic [PMID 32525701]; Arsenic Trioxide [PMID 25258189]; BKM120 [PMID 36139627]; CGP 52608 [PMID 28238834]; Dasatinib [PMID 20579391]; Delta(9)-tetrahydrocannabinol [PMID 29691375, 30283037]; Glyphosate [PMID 28711546]; Licochalcone B [PMID 33647349]; N(alpha)-methyl-L-tryptophan [PMID 31054353]; N-methyl-4-phenylpyridinium [PMID 24810058]; O-methyleugenol [PMID 32234424]; Rosiglitazone [PMID 25572481]; U0126 [PMID 20660070]; Vitamin E [PMID 19244175]; ammonium hexachloroplatinate [PMID 19527780]; amphotericin B [PMID 28534445]; benzo[a]pyrene [PMID 27901495, 32234424].
STC1 is affected by bisphenol A [PMID 20170705, 25181051, 29718440, 31675489]; carbamazepine [PMID 25979313]; chloropicrin [PMID 26352163]; cisplatin [PMID 27392435]; coumestrol [PMID 19167446]; crocidolite asbestos [PMID 18687144]; cyclosporin A [PMID 20106945]; daidzein [PMID 16963248]; decabromodiphenyl ether [PMID 31675489]; diallyl trisulfide [PMID 34995734]; diethylstilbestrol [PMID 36621641, 36653537]; dimethylarsinous acid [PMID 23487506]; dioxygen [PMID 24236059, 26516004]; divanadium pentaoxide [PMID 17459161]; dorsomorphin [PMID 27188386]; doxorubicin [PMID 28940058, 29803840]; entinostat [PMID 27188386]; ethanol [PMID 23378141]; ethyl methanesulfonate [PMID 23649840]; etoposide [PMID 29397400]; fipronil [PMID 27091632]; folic acid [PMID 23378141]; formaldehyde [PMID 23649840]; fulvestrant [PMID 31601247]; genistein [PMID 16963248, 26865667].
STC1 is affected by glycitein [PMID 16963248]; hexamethylene diisocyanate [PMID 19527780]; indometacin [PMID 17401462]; iron dichloride [PMID 35984750]; methyl methanesulfonate [PMID 23649840]; methylisothiazolinone [PMID 31629900]; methylmercury chloride [PMID 28001369]; nickel atom [PMID 24768652]; nickel dichloride [PMID 21455298]; nickel sulfate [PMID 17382205]; ochratoxin A [PMID 22124623, 30559759]; oxaliplatin [PMID 17762391]; panobinostat [PMID 26272509, 27188386]; paracetamol [PMID 21420995, 29067470, 32479839]; pepstatin A [PMID 20660070]; perfluorononanoic acid [PMID 32588087]; perfluorooctane-1-sulfonic acid [PMID 32588087, 36864359]; progesterone [PMID 17404688, 20660070, 20864642, 21795739]; quercetin [PMID 19729006]; silicon dioxide [PMID 25895662]; sodium arsenite [PMID 34032870]; sorafenib [PMID 25370841]; sotorasib [PMID 36139627]; sunitinib [PMID 31533062]; temozolomide [PMID 31758290].
STC1 is affected by tert-butyl hydroperoxide [PMID 15336504]; testosterone [PMID 33359661]; thimerosal [PMID 27188386]; trametinib [PMID 36139627]; trichostatin A [PMID 24935251, 26272509, 27188386]; trimellitic anhydride [PMID 19527780]; troglitazone [PMID 19140230, 25572481]; tunicamycin [PMID 29453283]; valproic acid [PMID 23179753, 24383497, 24935251, 26272509, 27188386, 28001369]; vorinostat [PMID 26272509, 27188386]; zoledronic acid [PMID 28871336].
STC1 is in a complex with RORA.